Organisms with evidence: Coffea arabica, Camellia sinensis
Source: MetaCyc

Reaction steps:
1. S-adenosyl-L-methionine + xanthosine => 7-methylxanthosine + S-adenosyl-L-homocysteine (EC 2.1.1.158)
   enzyme: xanthosine:S-adenosyl-L-methionine 7-N-methyltransferase, gene not recorded (protein 7-methylxanthosine synthase)
   enzyme: xanthosine:S-adenosylmethionine 7-N-methyltransferase, gene not recorded (protein 7-methylxanthosine synthase)
   enzyme: xanthosine:S-adenosyl-L-methionine 7-N-methyltransferase [Coffea arabica], encoded by CmXRS1, CaXMT1
2. 7-methylxanthosine + H2O => D-ribofuranose + 7-methylxanthine + H+ (EC 3.2.2.25)
   enzyme: 7-methylxanthosine hydrolase, gene not recorded (protein N-methyl nucleosidase); inhibited by 7-methylhypoxanthine, 7-methylxanthine, EDTA
3. S-adenosyl-L-methionine + 7-methylxanthine => H+ + paraxanthine + S-adenosyl-L-homocysteine
   enzyme: 7-methylxanthine:S-adenosyl-L-methionine 1-N-methyltransferase, gene not recorded
4. S-adenosyl-L-methionine + paraxanthine => H+ + caffeine + S-adenosyl-L-homocysteine (EC 2.1.1.160)
   enzyme: paraxanthine:S-adenosyl-L-methionine 3-N-methyltransferase, gene not recorded (protein caffeine synthase)
   enzyme: paraxanthine:S-adenosyl-L-methionine 3-N-methyltransferase [Camellia sinensis], encoded by TCS1
   enzyme: paraxanthine:S-adenosyl-L-methionine 3-N-methyltransferase [Coffea arabica], encoded by CaDXMT1, CCS1

Genes (5): CmXRS1, CaXMT1, TCS1, CaDXMT1, CCS1

The pathway described above is: caffeine biosynthesis II (via paraxanthine)

Identifier: PWY-5038
Pathway class: Caffeine Biosynthesis
Expected taxonomic range: Malvaceae; Theaceae; Rubiaceae
Expected taxonomic range: Malvaceae; Theaceae; Rubiaceae
